Schematic representation of the influence of Alpha-KG levels and compartmentalization on PHDs and ATP synthase
The α-ketoglutarate dehydrogenase complex in cancer metabolic plasticity. Renaud Vatrinet, et al. Cancer Metab. 2017;5:3. PMC5289018, F3

Schematic representation of the influence of α-KG levels and compartmentalization on PHDs and ATP synthase. PHDs have a dual role in the context of cell response to resources availability. PHDs control both adaptations to reduced oxygen levels, through HIF1α destabilization, and to nutrient availability via mTOR promotion. Cytosolic accumulation of α-KG may promote both PHDs and mTOR pathway and may inhibit HIF1 signaling. Conversely, mitochondrial accumulation of α-KG may prevent mTOR activation through the ATP synthase inhibition
